microtubule affinity regulating kinase 4
Class: enzyme
Family: MARK subfamily
Genes: human MARK4; mouse Mark4; rat Mark4

Ligands:
- PCC0105003 (inhibitor, inhibition; pIC50 8.6; human; PMID 38112022)
- PCC0208017 (inhibitor, inhibition; pIC50 8.7; human; PMID 32082974)
- compound 14 [PMID: 34333981] (inhibitor, inhibition; pIC50 6.1; human; PMID 34333981)